Kcnt2 (MGI:MGI:3036273)
GO-CAM causal activity model. Organism: Mus musculus.

Annotated activities:
- Kcnt2 acts causally upstream of or within potassium ion transport [GO_REF:0000008]
- Kcnt2 has potassium channel activity [GO_REF:0000008]
Other statements:
- Kcnt2 (located in plasma membrane) [GO_REF:0000008]